OR4N4 (olfactory receptor, family 4, subfamily N, member 4)
Signalling relations curated in SPIKE. Organism: Homo sapiens.

- Member of: Olfactory receptors-F4 (family)